fosfedil
Homo sapiens, Comparative Toxicogenomics Database, MeSH C035950

Effects on cell and tissue processes:
- fosfedil results in decreased regulation of heart rate, in Heart (PMID 3653222)
